Candidate Homo sapiens genes, from OCR of the figure and alias matching: CYP2B6, CYP2C9, CYP2C19, CYP3A4

Caption: Metabolic pathway of cyclophosphamide. The hepatic cytochrome P-450 enzyme (CYP) system (CYP2B6, 2C9, 2C19, and 3A4) metabolises cyclophosphamide (CY) to 4-hydroxy-cyclophosphamide (4-HCY). Subsequently, 4-HCY is oxidised to its tautomer aldocyclophosphamide (AldoCY), absorbed by cells, and converted to phosphoramide mustard (PM) and acrolein via β-elimination. AldoCY can be oxidised to o-carboxyethylphosphoramide mustard (CEPM) by aldehyde dehydrogenase 1 (ALDH1)
Paper: Effects of High-Dose Cyclophosphamide on Ultrastructural Changes and Gene Expression Profiles in the Cardiomyocytes of C57BL/6J Mice. Takuro Nishikawa, et al. Diseases. 2024 May;12(5). PMC11120609, F1
Pathway figure: Metabolic pathway of cyclophosphamide
